Transcription factor: SCAND1 (SCAN domain containing 1)
Species: Homo sapiens
Database: TRRUST v2
Content: regulatory links found by sentence-based text mining and checked by hand

Targets, direction not stated (1):
- ZNF202 (zinc finger protein 202): PMID 12444922
